SQLE: innate immunity interactions
Curated in InnateDB. Organism: Homo sapiens.

NME2 physically associates with SQLE promoter (physical association; SQLE DNA). chromatin immunoprecipitation assay, epithelial cell of lung, lung adenocarcinoma cell line, PMID 25249619